Protein: COFILIN (cofilin 1)
Species: Sus scrofa
Database: PhosphoSitePlus regulatory sites
Protein type: Cytoskeletal; Motility/polarity/chemotaxis; Nuclear receptor co-regulator
UniProt: P10668

Modified sites with a known effect (1):
- S3 phosphorylation: _____MAsGVAVSDG | function: molecular association, regulation | process: cytoskeletal reorganization | protein binding: ACTB (disrupted) | note: S3D mutant disrupts colocalization with actin. S3D mutant fails to rescue  cof-1-defective mutant of budding yeast. | PMID 9078368
